Pathway figure: Scheme indicating expression of Tcf4 proteins and effects of Wnt–Beta-catenin signaling to inhibit the transition from premyelinating to mature oligodendrocyte
Paper: Dysregulation of the Wnt pathway inhibits timely myelination and remyelination in the mammalian CNS. Stephen P.J. Fancy, et al. Genes Dev. 2009 Jul 1;23(13):1571-1585. PMC2704469, Figure 8
Candidate Homo sapiens genes, from OCR of the figure and alias matching: APC, TCF4, PDGFRA, OLIG2, OLIG1

Caption: Scheme indicating expression of Tcf4 proteins and effects of Wnt–β-catenin signaling to inhibit the transition from premyelinating to mature oligodendrocyte. Our genetic evidence is consistent with APC (CC1, a known marker of mature oligodendrocytes) acting to promote differentiation. HYCCIN, a Wnt-repressed target () with essential roles in human myelination (), is expressed in rodent oligodendrocytes and down-regulated in Olig2cre/DA-Cat mice (Supplemental Fig. 8). Temporal expression of Tcf4 and markers of oligodendrocyte lineage tested in this study is shown. (Pre OL) Premyelinating oligodendrocyte; (OL) oligodendrocyte.
